Pathway figure: Effect of Nrf2 deletion on the proteomic signature in a human colorectal cancer cell line
Paper: The effect of Nrf2 deletion on the proteomic signature in a human colorectal cancer cell line. Omid Cheraghi, et al. BMC Cancer. 2022;22:979. PMC9472369, F4
Candidate Homo sapiens genes, from OCR of the figure and alias matching: HMOX1, GSTM1, GSTM3, GSTM4, GSTA4, GSTP1, GSTK1, GSTO1, MGST2, MGST1, ALDH1A1, GCLC, GSS, GPX1, GPX2, GPX8, ABCC4, GGT7, GGCT, SLC25A10, TXNRD1, TXNRD2
Candidate Mus musculus genes, from OCR of the figure and alias matching: fc, Hmox1, Gstm1, Gstm3, Gstm4, Gsta4, Gstp1, Gstk1, Gsto1, Mgst2, Mgst1, Aldh1a1, Gclc, Gss, Gpx1, Gpx2, Gpx8, Abcc4, Ggt7, Ggct, Slc25a10, Txnrd1, Txnrd2, 106821731

Caption: A Expression fold change (FC) ratio (HT29-Nrf2−/HT29) of 26 individual proteins of cell detoxification’s pathways. Almost all proteins were down regulated. B The involved proteins in glutathione biosynthesis pathway were presented schematically
